(2Z,4Z)-2-hydroxy-5-carboxymuconate-6-semialdehyde (cpd35831) in ModelSEED biochemistry

formula C7H4O6, charge -2, mass 184.105; SMILES O=C/C(=C/C=C(\O)C(=O)[O-])C(=O)[O-]; InChIKey DVJHQNQHIBZHEF-LOQMQEDUSA-L

Synonyms: (2Z,4Z)-5-carboxy-2-hydroxymuconate-6-semialdehyde

MetaCyc CPD-14966

Formed in:
- H2O + (2Z,4Z)-2-amino-5-carboxymuconate-6-semialdehyde => NH3 + (2Z,4Z)-2-hydroxy-5-carboxymuconate-6-semialdehyde (rxn45203)
- O2 + Protocatechuate => H+ + (2Z,4Z)-2-hydroxy-5-carboxymuconate-6-semialdehyde (rxn45990)
Consumed in:
- H+ + (2Z,4Z)-2-hydroxy-5-carboxymuconate-6-semialdehyde => CO2 + 2-Hydroxymuconic semialdehyde (rxn45480)